Pathway figure: Gene expression of the ILK Signaling pathway in the hepatic transcriptome of S
Paper: Hepatic Transcriptome Analysis Identifies Divergent Pathogen-Specific Targeting-Strategies to Modulate the Innate Immune System in Response to Intramammary Infection. Annika Heimes, et al. Front Immunol. 2020;11:715. PMC7202451, F6
Text mining of the figure suggests these Homo sapiens genes: PTEN, NCK2, RICTOR, PDK1, PXN, RSU1, CASP3, MTOR, NACA, CINN, FOS, RHO, DSP, KRT18, VIM, MYC, MMP9, BMP2, MT-CO2

Caption: Gene expression of the ILK Signaling pathway in the hepatic transcriptome of S. aureus challenged animals compared to the control liver transcriptome: green = lower expression and red = higher expression in S. aureus challenged animals compared to untreated control (adapted from IPA, Qiagen).
